solute:Na+ symporter, SSS family
KEGG ortholog K03307
Symbol: TC.SSS

## Functional classification
* KEGG Orthology (KO) > Not Included in Pathway or Brite > Unclassified: signaling and cellular processes > Transport

## Genes in model organisms
* Escherichia coli K-12 MG1655: yidK
* Bacillus subtilis subsp. subtilis 168: opuE, yhjB, yodF
* Pseudomonas aeruginosa PAO1: gpuP, PA1418
* Synechocystis sp. PCC 6803: sll1087

## Cross-references
* COG: COG0591 COG4146
* TC: 2.A.21

## References
* von Blohn C et al. Osmostress response in Bacillus subtilis: characterization of a proline uptake system (OpuE) regulated by high osmolarity and the alternative transcription factor sigma B. Mol Microbiol 25:175-87 (1997) doi:10.1046/j.1365-2958.1997.4441809.x
